The Membrane Contact Site (MCS) Family (TC 1.R.1)

Transporter Classification Database family. Class 1: Channels/Pores; subclass 1.R: . Superfamily: AAA-ATPase Superfamily.

The Membrane Contact Site (MCS) Family

Membrane contact sites (MCSs), or Organelle contact zones, form junctions between organelles. Phospholipids are synthesized in the endoplasmic reticulum (ER), the largest membrane bound organelle that forms MCSs with almost every other organelle. MCSs are locations at which the membranes of two organelles are closely positioned to provide a microenvironment where proteins in one membrane can interact with those in the opposite membrane. Thus, MCSs provide a location at which lipid transfer proteins (LTPs) can achieve the efficient transfer of individual classes of lipids from the ER to other organelles via non-vesicular transport. Cockcroft and Raghu 2018 described the localization and biochemical activity of LTPs at MCSs between the ER and other cellular membranes. Their localizations offer an elegant cell biological solution to tune local lipid composition to ongoing cell physiology. LTPs are mediators of lipid transport from the ER to other organelles; inter-organellar transport occurs at MCSs in a nonvesicular manner (Hanada 2018). The PDZD8 protein interacts with Protrudin (1.R.1.1.1) and Rab7 (9.A.3.1.1) at ER-late endosome membrane contact sites which also associate with mitochondria (a 3-way contact site). (Elbaz-Alon et al. 2020). Thus, PDZD8 is a shared component of two distinct MCSs, suggesting a role for SMP-mediated lipid transport in the regulation of endosome function. Another mitochondrial outer membrane constituent constituent of MCSs is mitoguardin 2 (MIGA2; FAM73B) of 593 aas and possibly 4TMSs, 3 N-terminal, and 1 near the C-terminus. MIGA proteins function downstream of mitofusin and interact with MitoPLD to stabilize MitoPLD and facilitate MitoPLD dimer formation. Thus, MIGA proteins promote mitochondrial fusion by regulating mitochondrial phospholipid metabolism via MitoPLD. Additional proteins not listed under TC# 1.R.1 but possibly playing a role in transfer between organelles are: (1) lipid transfer proteins (LTPs; TC# 8.A.120), (2) oxysterol binding proteins (OSBPs; TC# 2.D.1), and (3) PLD6 Q8N2A8) (endonuclease, homologous to cardiolipin hydrolases (252 aas and 2 - 4 TMSs in the N-terminal half of the protein; PLD6 localizes to the outer mitochondrial membrane facing the cytosol (Huang et al. 2011) and has been shown to be a backbone-non-specific, single strand-specific nuclease, cleaving either RNA or DNA substrates with similar affinity.)

MCSs are sites of close apposition between two or more organelles that play diverse roles in the exchange of metabolites, lipids and proteins. Moreover, the biogenesis of autophagosomes and peroxisomes involves contributions from the ER and multiple other cellular compartments (Cohen et al. 2018). Cellular organelles form multiple junctional complexes with one another and facilitate transfer of calcium, sterols, phospholipids, iron and possibly other substances between the organelles. Mitochondrial junctions, joining mitochondria with other organelles, are concerned with Ca2+ signaling (Pietrangelo and Ridgway 2018). Organellar membrane tethering sites/factors include ERMES (ER-mitochondrial encounter structures), NVJs (Nuclear-vacuole jonctions), vCLAMP (Vacuole and mitochndrial patch), and MICOS (Mitochondrial contact sites) (Tamura et al. 2018). Mitofusins, components of MCSs, can assume a topology which places the redox-regulated C terminus in the mitochondrial intermembrane space (Mattie et al. 2018). Mitofusins include, in addition to their GTPase and transmembrane domains, two heptad repeat domains, HR1 and HR2. All four regions are crucial for mitofusin function. Cohen and Tareste 2018 reviewed strategies employed by various protein machineries distinct from Mitofusins to mediate membrane fusion. They then present recent structure-function data on Mitofusins that provide insights into their mode of action in mitochondrial fusion.

Vesicle fusion involves vesicle tethering, docking, and membrane merger. Koshiba et al. 2004 showed that mitofusin is required on adjacent mitochondria to mediate fusion, indicating that mitofusin complexes act in trans (between adjacent mitochondria). A heptad repeat region (HR2) mediates mitofusin oligomerization by assembling a dimeric, antiparallel coiled coil. The TMSs are located at opposite ends of the 95 Å coiled coil and provide a mechanism for organelle tethering (Koshiba et al. 2004). Human PDZD8-Rab7 interaction is essential for the ER-late endosome tethering (Khan et al. 2021). Mfn2 regulates mitochondria and mitochondria-associated endoplasmic reticulum membrane function in neurodegeneration induced by repeated sevoflurane exposure (Zhu et al. 2024).

Oxysterol-binding protein (OSBP) and OSBP-related proteins (ORPs) constitute a large eukaryotic gene family that transports and regulates the metabolism of sterols and phospholipids. The original classification of the family based on oxysterol-binding activity belies the complex dual lipid-binding specificity of the conserved OSBP homology domain (OHD). Additional protein- and membrane-interacting modules mediate the targeting of select OSBP/ORPs to membrane contact sites between organelles, thus positioning the OHD between opposing membranes for lipid transfer and metabolic regulation. This unique subcellular location, coupled with diverse ligand preferences and tissue distribution, has identified OSBP/ORPs as key arbiters of membrane composition and function (Pietrangelo and Ridgway 2018).

Lipids are stored in lipid droplets in adipocytes, and these lipid droplets interact with mitochondria and the ER. The outer mitochondrial membrane protein, MIGA2, tethers lipid droplets to mitochondria, and interacts also with two ER membrane proteins, VAPA and VAPB. MIGA2 is required for the de novo synthesis of lipids and links mitochondrial lipogenesis and ER triglyceride syntehsis during lipd-droplet loading (Freyre et al. 2019). MIGA2 is also a regulator of mitochondrial fusion: it acts by forming homo- and heterodimers at the mitochondrial outer membrane and facilitates the formation of PLD6/MitoPLD dimers. It may also act by regulating phospholipid metabolism via PLD6/MitoPLD (Zhang et al. 2016). Contact sites play important roles in Ca2+ signalling, phospholipid synthesis, and micro autophagy (Paul and Tiwari 2023). Pathogens hijack MCS elements - a novel strategy for survival and replication in an intracellular environment. Several pathogens exploit MCS to establish direct contact between organelles and replication inclusion bodies, which are essential for their survival within the cell. By establishing this direct control, pathogens gain access to cytosolic compounds necessary for replication, maintenance, escaping endocytic maturation and circumventing lysosome fusion. MCS components such as VAP A/B, OSBP, and STIM1 are targeted by pathogens through their effectors and secretion systems. They have been reviewed by Paul and Tiwari 2023.

A key characteristic of eukaryotic cells is the presence of organelles with discrete boundaries and functions. Such subcellular compartmentalization into organelles necessitates platforms for communication and material exchange between each other which often involves vesicular trafficking and associated processes. Another way is via the close apposition between organellar membranes via MCSs. Apart from lipid transfer, MCSs have been implicated in the mediation of various cellular processes including ion transport, apoptosis, and organelle dynamics (Santos and Nozaki 2021). In mammalian and yeast cells, contact sites have been reported between the membranes of the following: the endoplasmic reticulum (ER) and the plasma membrane (PM), ER and the Golgi apparatus, ER and endosomes (i.e., vacuoles, lysosomes), ER and lipid droplets (LD), the mitochondria and vacuoles, the nucleus and vacuoles, and the mitochondria and lipid droplets (Santos and Nozaki 2021). Modulation of the ER-mitochondria tethering complex VAPB-PTPIP51 may offer novel therapeutic targets for aging-associated diseases in humans (Jiang et al. 2024).